MNXR206701: reaction in the MetaNetX namespace

Reaction: 6(S)-hydroxy-tetradeca-2E,4E,8Z-trienoate + H2O2 = 6(S)-hydroxy-tetradeca-4E,8Z-dienoate + O2
Mass and charge balanced.

The same reaction in each source database:
- VMH RE3395M: O2 + 6(S)-hydroxy-tetradeca-4E,8Z-dienoate => Hydrogen peroxide + 6(S)-hydroxy-tetradeca-2E,4E,8Z-trienoate
